Zuclopenthixol H1 Antihistamine Smooth Muscle Relaxation Action Pathway (SMP0174969, PW176655)

Organism: Homo sapiens
Category: Metabolite Pathway / Drug Action

Description
Zuclopenthixol is a weak H1-antihistamine. H1-antihistamines interfere with the agonist action of histamine at the H1 receptor and are administered to attenuate inflammatory process in order to treat conditions such as allergic rhinitis, allergic conjunctivitis, and urticaria. H1-antihistamines act on H1 receptors in T-cells to inhibit the immune response, in blood vessels to constrict dilated blood vessels, and in smooth muscles of lungs and intestines to relax those muscles. H1-antihistamines interfere with the agonist action of histamine at the H1 receptor and are administered to attenuate inflammatory process in order to treat conditions such as allergic rhinitis, allergic conjunctivitis, and urticaria. H1-antihistamines act on H1 receptors in T-cells to inhibit the immune response, in blood vessels to constrict dilated blood vessels, and in smooth muscles of lungs and intestines to relax those muscles. Allergies causes blood vessel dilation which causes swelling (edema) and fluid leakage. Zuclopenthixol also inhibits the H1 histamine receptor on bronchiole smooth muscle myocytes. This normally activates the Gq signalling cascade which activates phospholipase C which catalyzes the production of Inositol 1,4,5-trisphosphate (IP3) and Diacylglycerol (DAG). Because of the inhibition, IP3 doesn't activate the release of calcium from the sarcoplasmic reticulum, and DAG doesn't activate the release of calcium into the cytosol of the endothelial cell. This causes a low concentration of calcium in the cytosol, and it, therefore, cannot bind to calmodulin.Calcium bound calmodulin is required for the activation of myosin light chain kinase. This prevents the phosphorylation of myosin light chain 3, causing an accumulation of myosin light chain 3. This causes muscle relaxation, opening up the bronchioles in the lungs, making breathing easier.

Proteins
Protein kinase C alpha type (PRKCA, P17252); Myosin light chain kinase, smooth muscle (MYLK, Q15746); Histamine H1 receptor (HRH1, P35367); Voltage-dependent P/Q-type calcium channel subunit alpha-1A (CACNA1A, O00555); Voltage-dependent L-type calcium channel subunit beta-1 (CACNB1, Q02641); Voltage-dependent calcium channel subunit alpha-2/delta-2 (CACNA2D2, Q9NY47); Inositol 1,4,5-trisphosphate receptor type 1 (ITPR1, Q14643); Myosin light chain 3 (MYL3, P08590); Calmodulin-1 (CALM1, P0DP23); Phospholipase; Calmodulin; Kinase

Genes in the diagram
GNAQ, PLCB1, PPP1CB

Compounds and other labels in the diagram
Calcium; diacylglycerol; Histamine; Inhibition; Inositol 1,4,5-trisphosphate; Magnesium; Manganese; Phosphatidylinositol 4,5-bisphosphate; Protein; Zuclopenthixol

References
PMID 29126136, PMID 17139284, PMID 17016423, PMID 26499181, PMID 6387510, PMID 6385987, PMID 7925473, PMID 12508121, PMID 3417683, PMID 3357795, PMID 2789520, PMID 11118617, PMID 10760467, PMID 9628581, PMID 10198165